Ortholog: uncharacterized protein
KEGG ortholog K06976

## Functional classification
KEGG Orthology (KO) > Not Included in Pathway or Brite > Poorly characterized > Function unknown

## Genes in model organisms
Mycobacterium tuberculosis H37Rv: Rv2867c

## Cross-references
COG: COG3393
